Pyridoxal 5'-phosphate biosynthesis in Rubrobacter xylanophilus (strain DSM 9941 / JCM 11954 / NBRC 16129 / PRD-1)

Class: Cofactor biosynthesis

Member: Pyridoxal 5'-phosphate synthase subunit PdxT, gene pdxT (Rxyl_1317), UniProt Q1AWE7, EC 4.3.3.6, 3.5.1.2
  aldehydo-D-ribose 5-phosphate + D-glyceraldehyde 3-phosphate + L-glutamine = pyridoxal 5'-phosphate + L-glutamate + phosphate + 3 H2O + H(+) [RHEA:31507]
  L-glutamine + H2O = L-glutamate + NH4(+) [RHEA:15889]
  Function: Catalyzes the hydrolysis of glutamine to glutamate and ammonia as part of the biosynthesis of pyridoxal 5'-phosphate. The resulting ammonia molecule is channeled to the active site of PdxS.
  Evidence for the pathway: by sequence model
